Pathway figure: Canonical pathways and regulators of ferroptosis relevant to cancer and NPC biology
Paper: Targeting Ferroptosis in Nasopharyngeal Carcinoma: Mechanisms, Resistance, and Precision Therapeutic Opportunities. Jaewang Lee, et al. Int J Mol Sci. 2025 Dec;26(23). PMC12692313, F2
Text mining of the figure suggests these Homo sapiens genes: DHODH, ADA, ACSL4, SLC7A11, SLC3A2, LPCAT3, GCH1, GPX4, POR, CYB5R1, MT-CO1, FTH1, NCOA4

Caption: Canonical pathways and regulators of ferroptosis relevant to cancer and NPC biology. Ferroptosis is an iron-dependent form of regulated cell death characterized by excessive lipid peroxidation and distinct from apoptosis, necroptosis, and pyroptosis. The system xCT–GSH–GPX4 axis provides central antioxidant defense, while PUFAs incorporated by ACSL4 and LPCAT3 constitute vulnerable lipid substrates. Iron liberated from ferritinophagy (NCOA4–FTH1) or imported by DMT1 fuels Fenton chemistry, generating ROS that initiate lipid radical chain reactions. Enzymatic drivers such as lipoxygenases, cyclooxygenases, and POR-dependent pathways further amplify lipid peroxidation. Counteracting mechanisms include GPX4-mediated detoxification, ubiquinol regeneration via FSP1 and DHODH, and radical trapping by the GCH1–BH4 pathway. Failure of these protective systems results in lethal lipid peroxide accumulation and ferroptotic cell death. In nasopharyngeal carcinoma, dysregulation of these regulators, including upregulation of SLC7A11 and GPX4 or suppression of ACSL4 activity, contributes to radioresistance and chemoresistance, whereas deliberate ferroptosis induction has emerged as a promising therapeutic strategy. Abbreviations: ACSL4, acyl-CoA synthetase long-chain family member 4; ALOX, lipoxygenase; BH4, tetrahydrobiopterin; COX, cyclooxygenase; DHODH, dihydroorotate dehydrogenase; DMT1, divalent metal transporter 1; FSP1, ferroptosis suppressor protein-1; FTH1, ferritin heavy chain 1; GCH1, GTP cyclohydrolase 1; GPX4, glutathione peroxidase 4; GSH, glutathione; LPCAT3, lysophosphatidylcholine acyltransferase 3; NCOA4, nuclear receptor coactivator 4; NPC, nasopharyngeal carcinoma; POR, cytochrome P450 oxidoreductase; PUFA, polyunsaturated fatty acid; ROS, reactive oxygen species; Sec, selenocysteine; SLC7A11, solute carrier family 7 member 11; xCT, cystine/glutamate antiporter
